Pathway figure: Mechanistic schematic diagram showing Compound 3C alleviates atherosclerosis by multiple mechanisms
Paper: Balasubramide derivative 3C attenuates atherosclerosis in apolipoprotein E-deficient mice: role of AMPK-STAT1-STING signaling pathway. Dongcheng Cai, et al. Aging (Albany NY). 2021 Apr 30;13(8):12160-12178. PMC8109080, F9
Possible Homo sapiens genes, matched automatically to the figure's text: JAK2, STAT1, APOE, TG

Caption: A mechanistic schematic diagram showing Compound 3C alleviates atherosclerosis by multiple mechanisms. Compound 3C improves lipid profile in high-fat diet-fed ApoE-/- mice. Compound 3C is a potent activator of AMPK and inhibit JAK2/STAT1/STING signaling.
